MNXR198639: 9alpha-Copalyl-diphosphate diphosphate-lyase (aphidicolan-16beta-ol-forming)

Reaction: diphosphate (MNXM11) + Aphidicolan-16beta-ol (MNXM1364483) = 9alpha-copalyl diphosphate (MNXM719) + H2O (WATER)
Mass and charge balanced.
Compounds:
- diphosphate (MNXM11; chebi:33019), HO7P2, charge -3, SMILES [H]OP(=O)([O-])OP(=O)([O-])[O-]
- Aphidicolan-16beta-ol (MNXM1364483; seedM:cpd08688), C20H34O, charge 0, SMILES CC1(C)CCC[C@@]2(C)[C@H]1CC[C@H]1C[C@H]3C[C@@]12CC[C@@]3(C)O
- 9alpha-copalyl diphosphate (MNXM719; chebi:58622), C20H33O7P2, charge -3, SMILES C=C1CC[C@H]2C(C)(C)CCC[C@]2(C)[C@@H]1CC/C(C)=C/COP(=O)([O-])OP(=O)([O-])[O-]
- H2O (WATER; mnx:WATER), H2O, charge 0, SMILES [H]O[H]

The same reaction in each source database:
- ModelSEED rxn39686 (9alpha-Copalyl-diphosphate diphosphate-lyase (aphidicolan-16beta-ol-forming)): H2O + syn-Copalyl diphosphate = PPi + H+ + Aphidicolan-16beta-ol
